Membrane bioenergetics in an organism that the file does not name
Subsystem of Published model iCB925, a genome-scale metabolic model of an organism that the file does not name. It holds 1 reaction and 14 genes.
The model file names no subsystems; reactions are grouped by the subsystem or pathway that their identifiers have in BiGG, VMH, KEGG or MetaCyc, so a group may be only a fragment of its pathway.

1. FMN reductase  NADPH dependent
   fmn + h + nadph → fmnh2 + nadp  (cytoplasm)
   Genes: Cbei_3580 or Cbei_3484 or Cbei_3354 or Cbei_0739 or Cbei_3046 or Cbei_2735 or Cbei_0273 or Cbei_4970 or Cbei_2211 or Cbei_4585 or Cbei_4524 or Cbei_2055 or Cbei_3895 or Cbei_3737

Genes: Cbei_3580, Cbei_3484, Cbei_3354, Cbei_0739, Cbei_3046, Cbei_2735, Cbei_0273, Cbei_4970, Cbei_2211, Cbei_4585, Cbei_4524, Cbei_2055, Cbei_3895, Cbei_3737